MNXR182488: RXNQT-4228.c

Reaction: 23-hydroxytricosanoate = tricosanoate
Not balanced or not checked.
Compounds:
- 23-hydroxytricosanoate (MNXM481833; seedM:cpd28902)
- tricosanoate (MNXM87883; chebi:79007), C23H45O2, charge -1, SMILES CCCCCCCCCCCCCCCCCCCCCCC(=O)[O-]

The same reaction in each source database:
- ModelSEED rxn37841 (RXNQT-4228.c): tricosanoate = 23-hydroxytricosanoate
